hapln1a (ZFIN:ZDB-GENE-050302-175)
Organism: Danio rerio
Type: Gene Ontology causal activity model

Annotated activities:
- hapln1a acts causally upstream of or within fin regeneration [mutant phenotype: PMID 24533114]